GMNC (Homo sapiens): relations recorded in Comparative Toxicogenomics Database

GMNC is affected by 2-palmitoylglycerol [PMID 37199045]; aflatoxin B1 [PMID 27153756]; benzo[a]pyrene [PMID 27901495]; malathion [PMID 37047231].